Organism: Escherichia coli K-12 MG1655
Source: RegulonDB 14.5
Location: 546680-551332, forward strand
Promoter sequences: the transcription start is the capital letter

Genes in order:
1. allF (b0518): oxamate carbamoyltransferase subunit AllF
2. allG (b4572): oxamate carbamoyltransferase subunit AllG
3. allH (b0520): oxamate carbamoyltransferase subunit AllH
4. allK (b0521): catabolic carbamate kinase

Transcription units:
- allF, allG, allH, allK. Unrated evidence, PMID 36384810.

Operon: allFGHK
